Organism: Salmonella gallinarum (strain 287/91 / NCTC 13346)

Member: Fructose-1,6-bisphosphatase class 1, gene fbp (SG4260), UniProt B5R9H4, EC 3.1.3.11
  beta-D-fructose 1,6-bisphosphate + H2O = beta-D-fructose 6-phosphate + phosphate [RHEA:11064]
  Cofactors: Mg(2+)
  Location: Cytoplasm
  Evidence for the pathway: by sequence model
Member: Phosphoenolpyruvate carboxykinase (ATP), gene pckA (SG3938), UniProt B5R7L4, EC 4.1.1.49
  oxaloacetate + ATP = phosphoenolpyruvate + ADP + CO2 [RHEA:18617]
  Cofactors: Mn(2+)
  Location: Cytoplasm
  Evidence for the pathway: by sequence model
Member: Glucose-6-phosphate isomerase, gene pgi (SG4063), UniProt B5R7S0, EC 5.3.1.9
  alpha-D-glucose 6-phosphate = beta-D-fructose 6-phosphate [RHEA:11816]
  Location: Cytoplasm
  Function: Catalyzes the reversible isomerization of glucose-6-phosphate to fructose-6-phosphate.
  Evidence for the pathway: by sequence model
Member: Triosephosphate isomerase, gene tpiA (SG3339), UniProt B5RF90, EC 5.3.1.1
  D-glyceraldehyde 3-phosphate = dihydroxyacetone phosphate [RHEA:18585]
  Location: Cytoplasm
  Function: Involved in the gluconeogenesis. Catalyzes stereospecifically the conversion of dihydroxyacetone phosphate (DHAP) to D-glyceraldehyde-3-phosphate (G3P).
  Evidence for the pathway: by sequence model

Pathway: gluconeogenesis (carbohydrate biosynthesis) in Salmonella gallinarum (strain 287/91 / NCTC 13346).
